Network: HSV gD to HVEM-NFKB signaling pathway
KEGG network element N00560, Homo sapiens
Type: Pathogen

Definition
GD -> TNFRSF14 -> TRAF2/5 -> IKK -> NFKBIA -> NFKB => (BIRC2,BIRC3,NFKB1,RELA,CCL2)

Steps
(1) GD (gD) activates TNFRSF14.
(2) TNFRSF14 activates TRAF2/5 (TRAF2, TRAF5).
(3) TRAF2/5 activates IKK (CHUK+IKBKB+IKBKG).
(4) IKK acts upstream of NFKBIA.
(5) NFKBIA acts upstream of NFKB (NFKB1+RELA).
(6) NFKB induces expression of (BIRC2,BIRC3,NFKB1,RELA,CCL2).

Perturbants
* K19264 (GD)  gD; Simplexvirus envelope glycoprotein D

Genes
* TNFRSF14; TNF receptor superfamily member 14 (GeneID 8764)
* TRAF2; TNF receptor associated factor 2 (GeneID 7186)
* TRAF5; TNF receptor associated factor 5 (GeneID 7188)
* CHUK; conserved helix-loop-helix ubiquitous kinase (GeneID 1147)
* IKBKB; inhibitor of nuclear factor kappa B kinase subunit beta (GeneID 3551)
* IKBKG; inhibitor of nuclear factor kappa B kinase subunit gamma (GeneID 8517)
* NFKBIA; NFKB inhibitor alpha (GeneID 4792)
* NFKB1; nuclear factor kappa B subunit 1 (GeneID 4790)
* RELA; RELA proto-oncogene, NF-kB subunit (GeneID 5970)
* BIRC2; baculoviral IAP repeat containing 2 (GeneID 329)
* BIRC3; baculoviral IAP repeat containing 3 (GeneID 330)
* CCL2; C-C motif chemokine ligand 2 (GeneID 6347)

Network maps
* TNF signaling (nt06516)
* Herpes simplex virus 1 (HSV-1) (nt06168)

Pathways
* Herpes simplex virus 1 infection (hsa05168)
* Viral protein interaction with cytokine and cytokine receptor (hsa04061)

Diseases
* Herpes simplex virus infection (H00365)

References
* Edwards RG and Longnecker R. Herpesvirus Entry Mediator and Ocular Herpesvirus Infection: More than Meets the Eye. J Virol 91:e00115-17 (2017) doi:10.1128/JVI.00115-17
* MacLeod IJ and Minson T. Binding of herpes simplex virus type-1 virions leads to the induction of intracellular signalling in the absence of virus entry. PLoS One 5:e9560 (2010) doi:10.1371/journal.pone.0009560
* Sciortino MT et al. Involvement of gD/HVEM interaction in NF-kB-dependent inhibition of apoptosis by HSV-1 gD. Biochem Pharmacol 76:1522-32 (2008) doi:10.1016/j.bcp.2008.07.030
